Type: chemical
Organism: Homo sapiens

Targets:
[this chemical] down-regulates the activity of HRH1 by chemical inhibition. PMID 18446005

Regulator: desloratadine
Identifier: CHEBI:291342